Target: GSC
Organism: Homo sapiens
Identifier: P56915
Protein name: Homeobox protein goosecoid

Regulation collected from pathway and interaction resources:
HHEX (Hematopoietically-expressed homeobox protein HHEX) acts on GSC [SPIKE; PMID 10804173, 18755198]
SMAD2 (SMAD family member 2) activates GSC [HPRD, Wang; PMID 15761153]
SMAD3 (SMAD family member 3) inhibits GSC [HPRD, Wang; PMID 15761153]
WWP2 (NEDD4-like E3 ubiquitin-protein ligase WWP2) activates GSC [SIGNOR; PMID 21170031]
Signalling regulators without a cited paper, each activates GSC: FOXH1 [Wang]
Signalling regulators without a cited paper, each inhibits GSC: SMAD4 [Wang]
GSC (Homeobox protein goosecoid) represses transcription of GSC [ExTRI, GOA; PMID 10926781, 11714666, 16055724, 17133414, 19711456, 21295564, 9417125, 9428427]
GTF2I (General transcription factor II-I) induces transcription of GSC [ExTRI, SIGNOR; PMID 16055724, 16611241]
MIXL1 (Homeobox protein MIXL1) induces transcription of GSC [ExTRI, GOA; PMID 19038793, 19711456]
SMAD2 (SMAD family member 2) induces transcription of GSC [ExTRI, NTNU.Curated; PMID 16055724, 9702197]
EVX1 (Homeobox even-skipped homolog protein 1) represses transcription of GSC [SIGNOR, TRRUST, DoRothEA confidence D; PMID 22178155]
HHEX (Hematopoietically-expressed homeobox protein HHEX) induces transcription of GSC [ExTRI, PAZAR; PMID 18755198]
SMAD3 (SMAD family member 3) represses transcription of GSC [ExTRI, NTNU.Curated; PMID 9702197]
SMAD4 (SMAD family member 4) induces transcription of GSC [ExTRI, NTNU.Curated, ReMap, DoRothEA confidence D; PMID 9702197]
Binding partners, no direction known: FOXA2 [HPRD, SPIKE; PMID 12642491]

Intercellular roles and location: intracellular